MNXR116780: RXN-11204.c

Reaction: a ferrohemoglobin (MNXM11562) + O2 (MNXM735438) = an oxyhemoglobin (MNXM12556)
Mass and charge balanced.
Compounds:
- a ferrohemoglobin (MNXM11562; metacycM:Ferrohemoglobins), C40H37FeN7O5*2, charge -1, SMILES [*]N[C@@H](CC1=CNC=[N+]1[Fe-2]123N4C5=CC6=[N+]1C(=CC1=C(C=C)C(C)=C(C=C7C(C)=C(CCC(=O)[O-])C(=[N+]72)C=C4C(CCC(=O)[O-])=C5C)N13)C(C)=C6C=C)C([*])=O
- O2 (MNXM735438; chebi:15379), O2, charge 0, SMILES O=O
- an oxyhemoglobin (MNXM12556; metacycM:Oxyhemoglobins), C40H37FeN7O7*2, charge -1, SMILES [*]N[C@@H](CC1=CNC=[N+]1[Fe-2]123(O[O])N4C5=CC6=[N+]1C(=CC1=C(C=C)C(C)=C(C=C7C(C)=C(CCC(=O)[O-])C(=[N+]72)C=C4C(CCC(=O)[O-])=C5C)N13)C(C)=C6C=C)C([*])=O

The same reaction in each source database:
- MetaCyc RXN-11204: a ferrohemoglobin + dioxygen => an oxyhemoglobin
- ModelSEED rxn21493 (RXN-11204.c): O2 + Ferrohemoglobins = Oxyhemoglobins
